Schematic presentation of the molecular mechanism of palmitate -mediated apoptotic induction and endoplasmic reticulum stress of liver cells
Molecular mechanisms and biomarkers of total parenteral nutrition-induced hepatotoxicity revealed by iTRAQ proteomics analysis. Yung-Yu Hsieh, et al. Int J Med Sci. 2025;22(16). PMC12595309, F10

Schematic presentation of the molecular mechanism of palmitate -mediated apoptotic induction and endoplasmic reticulum stress of liver cells. Sodium palmitate treatment increases the expression of Elovl5 and Ptbp3 through ER stress-derived and ASK1/JNK/p38 MAPK-signaling-pathway-mediated histone H3K4me3. Activation of Elovl5 and Ptbp3 by palmitate triggers liver cells death through the inhibition of Bcl-2 and Bcl-XL, activated caspase-3, and -9

Text mining of the figure suggests these Homo sapiens genes: ELOVL5, PTBP3, TRAF2
